Vinblastine
Capra hircus, Comparative Toxicogenomics Database, MeSH D014747

Effects on cell and tissue processes:
- Vinblastine results in increased microtubule depolymerization, in Brain (PMID 12390030)
